Organism: Mycobacterium sp. (strain JLS)

Sub-pathway: 1-deoxy-D-xylulose 5-phosphate from D-glyceraldehyde 3-phosphate and pyruvate
Step 1 of 1: 1-deoxy-D-xylulose-5-phosphate synthase, gene dxs (Mjls_2197), UniProt A3PYK6, EC 2.2.1.7
  D-glyceraldehyde 3-phosphate + pyruvate + H(+) = 1-deoxy-D-xylulose 5-phosphate + CO2 [RHEA:12605]
  Cofactors: Mg(2+), thiamine diphosphate
  Evidence for the pathway: by sequence model

Pathway: 1-deoxy-D-xylulose 5-phosphate biosynthesis (metabolic intermediate biosynthesis) in Mycobacterium sp. (strain JLS).
